Ortholog: jumonji domain-containing protein 8
KEGG ortholog K25792
Symbol: JMJD8

## Functional classification
- KEGG Orthology (KO) > Brite Hierarchies > Protein families: genetic information processing > DNA repair and recombination proteins
- DNA repair and recombination proteins > Eukaryotic type > DSBR (double strand breaks repair) > NHEJ (non-homologous end-joining) > Other NHEJ factors

## Genes in model organisms
- Homo sapiens (human): JMJD8
- Mus musculus (house mouse): Jmjd8
- Caenorhabditis elegans (nematode): C27F2.9
- Rattus norvegicus (rat): Jmjd8
- Danio rerio (zebrafish): jmjd8

## References
- Yeo KS et al. JMJD8 is a positive regulator of TNF-induced NF-kappaB signaling. Sci Rep 6:34125 (2016) doi:10.1038/srep34125
